n-Butyl Benzyl Phthalate Promotes Breast Cancer Progression by Inducing Expression of Lymphoid Enhancer Factor 1
n-Butyl Benzyl Phthalate Promotes Breast Cancer Progression by Inducing Expression of Lymphoid Enhancer Factor 1. Tsung-Hua Hsieh, et al. PLoS One. 2012;7(8):e42750. PMC3414447, Figure 6

See text for details.

Text mining of the figure suggests these Homo sapiens genes: CCL17, ABL2, PDGFRB, GRB10, TYK2, APP, TCF4, A2M, FGF1, CRIPTO, EDNRB
